Causal activity model. Organism: Drosophila melanogaster.

1. trimethyllysine dioxygenase activity, enabled by Tmlh [sequence similarity: GO_REF:0000024]
   N(6),N(6),N(6)-trimethyl-L-lysine zwitterion (located in mitochondrial matrix) => (3S)-3-hydroxy-N(6),N(6),N(6)-trimethyl-L-lysine(1+) (located in mitochondrial matrix) [GO_REF:0000024]
   occurs in: mitochondrial matrix [GO_REF:0000024]
   part of: carnitine biosynthetic process [PMID 37140455]

2. hydroxytrimethyllysine aldolase activity, enabled by CG10184 [sequence similarity: GO_REF:0000024]
   (3S)-3-hydroxy-N(6),N(6),N(6)-trimethyl-L-lysine(1+) (located in cytosol) => 4-trimethylammoniobutanal [GO_REF:0000024]
   occurs in: cytosol [GO_REF:0000033]
   part of: carnitine biosynthetic process [GO_REF:0000111]

3. hydroxytrimethyllysine aldolase activity, enabled by Shmt [sequence similarity: GO_REF:0000024]
   (3S)-3-hydroxy-N(6),N(6),N(6)-trimethyl-L-lysine(1+) (located in cytosol) => 4-trimethylammoniobutanal [GO_REF:0000024]
   occurs in: cytoplasm [PMID 28515048]
   part of: carnitine biosynthetic process [GO_REF:0000111]

4. 4-trimethylammoniobutyraldehyde dehydrogenase (NAD+) activity, enabled by protein [sequence similarity: GO_REF:0000024]
   4-trimethylammoniobutanal => 4-(trimethylammonio)butanoate [GO_REF:0000024]
   occurs in: cytosol [GO_REF:0000111]
   part of: carnitine biosynthetic process [GO_REF:0000111]

5. gamma-butyrobetaine dioxygenase activity, enabled by CG10814 [sequence similarity: GO_REF:0000024]
   4-(trimethylammonio)butanoate => carnitine [GO_REF:0000024]
   occurs in: cytosol [GO_REF:0000024]
   part of: carnitine biosynthetic process [GO_REF:0000024]

6. L-amino acid transmembrane transporter activity, enabled by protein
   (3S)-3-hydroxy-N(6),N(6),N(6)-trimethyl-L-lysine(1+) (located in mitochondrial matrix) => (3S)-3-hydroxy-N(6),N(6),N(6)-trimethyl-L-lysine(1+) (located in cytosol)
   occurs in: mitochondrial inner membrane
   part of: amino acid transmembrane transport (part of carnitine biosynthetic process)

7. N(6),N(6),N(6)-trimethyl-L-lysine transmembrane transporter activity, enabled by protein [sequence similarity: GO_REF:0000024]
   N(6),N(6),N(6)-trimethyl-L-lysine zwitterion (located in cytosol) => N(6),N(6),N(6)-trimethyl-L-lysine zwitterion (located in mitochondrial matrix) [GO_REF:0000024]
   occurs in: mitochondrial inner membrane [GO_REF:0000024]
   part of: amino acid transmembrane transport (part of carnitine biosynthetic process) [GO_REF:0000024]

Gene products: CG10184, CG10814, Shmt, Tmlh

Model: Carnitine biosynthetic process (Dmel)
In mouse there is 2 proteins that can catalyse the 2nd step Shmt1 and Tha1 (pseudogene in human). Fly has an ortholog of Tha1 CG10184.